MNXR134575: reaction in the MetaNetX namespace

Reaction: S-adenosyl-L-homocysteine (MNXM1102167) + dTDP-4-oxo-3-methyl-2,6-dideoxy-beta-L-glucose (MNXM11458) = S-adenosyl-L-methionine (MNXM1363767) + dTDP-4-dehydro-2,6-dideoxy-beta-L-glucose (MNXM51647)
Not balanced or not checked.
Compounds:
- S-adenosyl-L-homocysteine (MNXM1102167; chebi:57856), C14H20N6O5S, charge 0, SMILES NC1=NC=NC2=C1N=CN2[C@@H]1O[C@H](CSCC[C@H]([NH3+])C(=O)[O-])[C@@H](O)[C@H]1O
- dTDP-4-oxo-3-methyl-2,6-dideoxy-beta-L-glucose (MNXM11458; seedM:cpd04027)
- S-adenosyl-L-methionine (MNXM1363767; chebi:59789), C15H23N6O5S, charge 1, SMILES C[S+](CC[C@H]([NH3+])C(=O)[O-])C[C@H]1O[C@@H](N2C=NC3=C2N=CN=C3N)[C@H](O)[C@@H]1O
- dTDP-4-dehydro-2,6-dideoxy-beta-L-glucose (MNXM51647; chebi:28176), C16H24N2O14P2, charge 0, SMILES CC1=CN([C@H]2C[C@H](O)[C@@H](COP(=O)(O)OP(=O)(O)O[C@@H]3C[C@@H](O)C(=O)[C@H](C)O3)O2)C(=O)NC1=O

The same reaction in each source database:
- ModelSEED rxn03817: S-Adenosyl-L-methionine + dTDP-4-oxo-2,6-dideoxy-L-glucose = S-Adenosyl-homocysteine + H+ + dTDP-4-oxo-3-methyl-2,6-dideoxy-beta-L-glucose
